Cell division control protein 42 homolog with GDP (Cell division control protein 42 homolog, CDC42, UniProt P60953)

Organism: Homo sapiens
Cofactors: Guanosine diphosphate

Reactions it takes part in:
Cell division control protein 42 homolog with GDP + Guanosine triphosphate => Cell division control protein 42 homolog with GTP + Guanosine diphosphate; catalysed by Rho guanine nucleotide exchange factor 7 with phosphate

Function:
Plasma membrane-associated small GTPase which cycles between an active GTP-bound and an inactive GDP-bound state. In active state binds to a variety of effector proteins to regulate cellular responses. Involved in epithelial cell polarization processes. Causes the formation of thin, actin-rich surface projections called filopodia